JMY
Organism: Homo sapiens
Identifier: Q8N9B5
Protein name: Junction-mediating and -regulatory protein

Regulation collected from pathway and interaction resources:
MDM2 (E3 ubiquitin-protein ligase Mdm2) inhibits (majority of sources) or activates JMY [HPRD, SPIKE, Wang; PMID 17170761, 17386256]
TTC5 (Tetratricopeptide repeat protein 5) activates JMY [SIGNOR; PMID 15448695]
hsa-miR-21 targets the mRNA of JMY [miRTarBase; PMID 18829576]
Binding partners, no direction known: EP300 [HPRD, Lit-BM-17, Wang; PMID 10518217]

Intercellular roles and location: intracellular